Curated chemical-gene interactions, Comparative Toxicogenomics Database
Organism: Mus musculus

Interactions in context:
- the compound inhibits the reaction [Tretinoin results in increased expression of ABCA1 mRNA] (PMID 16505366)
- the compound inhibits the reaction [Tretinoin results in increased expression of AGT mRNA] (PMID 16505366)
- the compound inhibits the reaction [Indinavir promotes the reaction [Tretinoin results in increased expression of ALPL protein]] (PMID 10704935)
- the compound inhibits the reaction [Tretinoin results in increased expression of APOE mRNA] (PMID 16505366)
- the compound inhibits the reaction [Tretinoin results in increased expression of CD36 mRNA] (PMID 16505366)
- the compound inhibits the reaction [Tretinoin results in increased expression of DMC1 mRNA] (PMID 16574651)
- the compound inhibits the reaction [Tretinoin results in increased expression of KITL mRNA] (PMID 16505366)
- the compound inhibits the reaction [Dexamethasone results in decreased expression of MYOD1 protein] (PMID 34464682)
- the compound inhibits the reaction [Tretinoin results in increased expression of PLCE1 mRNA] (PMID 16505366)
- the compound inhibits the reaction [Tretinoin results in decreased expression of POU5F1 mRNA] (PMID 16574651)
- the compound inhibits the reaction [Tretinoin results in increased expression of PRKCA mRNA] (PMID 16505366)
- the compound inhibits the reaction [Dexamethasone results in increased expression of RARA protein] (PMID 34464682)
- the compound inhibits the reaction [Tretinoin results in increased expression of SREBF1 mRNA] (PMID 16505366)
- the compound inhibits the reaction [Tretinoin results in increased expression of STRA8 mRNA] (PMID 16574651)
- the compound inhibits the reaction [Tretinoin results in increased expression of SYCP3 mRNA] (PMID 16574651)
- the compound inhibits the reaction [Tretinoin results in increased expression of WNT7B mRNA] (PMID 16505366)

Effects on cell and tissue processes:
- the compound inhibits the reaction [Indinavir promotes the reaction [Tretinoin inhibits the reaction [[INS protein co-treated with Rosiglitazone] results in increased positive regulation of sequestering of triglyceride]]], in Embryo, Mammalian, Fibroblasts, Cell Line, Tumor (PMID 10704935)

Compound: AGN 193109 (MeSH C096920)
